TBX15
Organism: Homo sapiens
Identifier: Q96SF7
Protein name: T-box transcription factor TBX15

Regulation collected from pathway and interaction resources:
- AR (Androgen receptor) regulates transcription of TBX15 [HTRIdb; PMID 20610535]
- hsa-miR-145 targets the mRNA of TBX15 [miRTarBase; PMID 33453148]

Intercellular roles and location: intracellular